mmu-let-7e-5p
Mus musculus, miRTarBase

Content: experimentally tested microRNA to target interactions; genes are those of the organism named

Repressed targets with strong evidence (13):
- Col1a1 (collagen, type I, alpha 1): qRT-PCR, Western blot; Luciferase reporter assay, Western blotting, qRT-PCR, Immunofluorescence (site UCAGUGCAAUUGUGUUGCUGAAAGACUACCUCGUUCUUGUCUU); PMID 26272747, 36077031
- Col1a2 (collagen, type I, alpha 2): qRT-PCR, Western blot; PMID 26272747
- Col24a1 (collagen, type XXIV, alpha 1): qRT-PCR, Western blot; PMID 26272747
- Col27a1 (collagen, type XXVII, alpha 1): qRT-PCR, Western blot; PMID 26272747
- Col3a1 (collagen, type III, alpha 1): qRT-PCR, Western blot; PMID 26272747
- Il10 (interleukin 10): Flow, Luciferase reporter assay, Microarray, qRT-PCR; PMID 23079871
- Itga1 (integrin alpha 1): qRT-PCR, Western blot; PMID 26272747
- Itga4 (integrin alpha 4): qRT-PCR, Western blot; PMID 26272747
- Scd1 (stearoyl-Coenzyme A desaturase 1): qRT-PCR, Western blot; PMID 26272747
- Snhg12 (small nucleolar RNA host gene 12): Luciferase reporter assay, qRT-PCR; PMID 33630421
- Thbs1 (thrombospondin 1): qRT-PCR, Western blot; PMID 26272747
- Tlr4 (toll-like receptor 4): Luciferase reporter assay, qRT-PCR (site GTTCTGTGTTTCAGTTGCTTTA); PMID 19699171
- Trim71 (tripartite motif-containing 71): Flow, GFP reporter assay, Immunocytochemistry, Immunohistochemistry, Immunoprecipitaion, In situ hybridization, Northern blot, qRT-PCR, Western blot; PMID 19898466

Tested and not found to be a functional target (1):
- Eif3j1 (eukaryotic translation initiation factor 3, subunit J1): Reporter assay; PMID 15131085

Weak evidence from HITS-CLIP, PMID 21258322 (9):
- Apc2 (APC regulator of WNT signaling pathway 2)
- Armc2 (armadillo repeat containing 2)
- Atp2b2 (ATPase, Ca++ transporting, plasma membrane 2)
- Cts8 (cathepsin 8)
- Gnl3l (guanine nucleotide binding protein nucleolar 3 like)
- Ifnar1 (interferon (alpha and beta) receptor 1)
- Nup214 (nucleoporin 214)
- Tnfrsf26 (tumor necrosis factor receptor superfamily, member 26)
- Zfp444 (zinc finger protein 444)

Weak evidence from HITS-CLIP, PMID 23142080 (1):
Meis2

Weak evidence from HITS-CLIP, PMID 23597149 (3):
- Mup11 (major urinary protein 11)
- Mup17 (major urinary protein 17)
- Nf2 (neurofibromin 2)

Weak evidence from HITS-CLIP, PMID 25083871 (3):
Fbxl14, Lins1, Msi2
